Pathway figure: Hantavirus life cycle
Paper: Puumala orthohantavirus: prevalence, biology, disease, animal models and recent advances in therapeutics development and structural biology. Alina Tscherne, et al. Front Immunol. 2025;16(NA). PMC12095308, F3

Caption: Hantavirus life cycle. The hantavirus life cycle consists of ten major steps, that are necessary to release new viral particles. [1] Hantaviruses bind to their respective receptor on the surface of the host cell with the envelope glycoproteins Gn/Gc. [2] Entry of the viral particles occur either via clathrin-dependent (OWHVs, e.g., PUUV) or clathrin-independent endocytosis (NWHVs). [3] The viral glycoproteins dissociate from the cellular receptors and traffic through the endocytic pathway. [4] Low pH of the endosomes and other cellular factors trigger a membrane-fusion process between viral and cellular membranes. [5] Viruses are uncoated and viral genome and proteins are released into the cytoplasm. [6] Viral RNA (vRNA) is transcribed by the RNA-dependent RNA polymerase (RdRp) and [7] mRNA is subsequently translated into different viral proteins, which are necessary to hijack the host cell machinery. [8] vRNA is synthesized and [9] new viral particles are assembled at the [9a] Golgi-complex (OWHVs, e.g., PUUV) or at the [9b] cell membrane (NWHVs). [10] Viral particles are released by fusion of the Golgi-complex (OWHVs, e.g., PUUV) or viral vesicle (NWHVs) with host cell membrane. E.E., early endosome; L.E., late endosome. Created with BioRender.com
